ydaO-yuaA regulon
Nostoc sp. PCC 7120, RegPrecise 3

Biological process: Cell wall metabolism; Osmotic stress response
Regulator family: RF00379
Regulog: ydaO-yuaA - Cyanobacteria
Regulator type: RNA regulatory element
Size: 4 genes in 3 operons
Method: comparative genomics reconstruction; positions are relative to the first gene's start codon

Regulated operons:
Operon tauC
  Element: TCGAGTAAGTCAGCC... at -322 (score 63.8)
  tauC (all3036): ABC-type nitrate/sulfonate/bicarbonate transport system, permease component
Operon PF00582-COG1055
  Element: CTTTAGTGGGTAGCC... at -273 (score 47.8)
  PF00582 (all3034): Hypothetical protein
  COG1055 (all3033): Na+/H+ antiporter NhaD and related arsenite permeases, COG1055
Operon COG0438
  Element: AAATCAGTCAGCCTA... at -289 (score 73)
  COG0438 (alr3370): Glycosyltransferase (EC 2.4.1.-)
